plant myosin class VIII
KEGG ortholog K28915

[Genes in model organisms]
- Arabidopsis thaliana (thale cress): VIIIA, ATM1, VIIIB, ATM2
- Oryza sativa japonica (Japanese rice): 4343605, 4348961
